MNXR201863: reaction in the MetaNetX namespace

Reaction: PMF (MNXM01) [side 1] + D-glucose (MNXM1364061) [side 2] = PMF (MNXM01) [side 2] + D-glucose (MNXM1364061) [side 1]
Mass and charge balanced. Transport between compartments.

The same reaction in each source database:
- Rhea 73203: D-glucose(out) + H(+)(in) = D-glucose(in) + H(+)(out)
